# REL (REL proto-oncogene, NF-kB subunit)

Organism: Homo sapiens
Source: PhosphoSitePlus regulatory sites

Modified sites with a known effect (5):
- S492 phosphorylation: ISDPNMLsNCSVNMM | function: activity, induced | process: transcription, induced | note: both site-directed S460A or previously characterized spontaneous S460N are not responsive to NIK-induced activation of transcription at the IL-2 promoter.  S460N is also much less responsive to CD3- or CD3+CD28-induced transcriptional upregulation at the IL-2 promoter. | PMID 16585559
- S503 phosphorylation: VNMMTTSsDSMGETD | process: apoptosis, inhibited; transcription, induced; transcription, altered | note: S503A mutation enhances REL's transforming activity in vitro, while S503D mutation inhibits it. | PMID 10823840; 16027730
- S523 phosphorylation: SMNLENPsCNSVLDP | function: activity, induced | process: transcription, induced | note: Double mutant S491A S494 is not responsive to NIK-induced activation of transcription at the IL-2 promoter.  The comparable site to S494 in mouse Rel is an alanine, so S491 may be the more important residue. | PMID 16585559
- S526 phosphorylation: LENPSCNsVLDPRDL | function: activity, induced | process: transcription, induced | note: Double mutant S491A S494 is not responsive to NIK-induced activation of transcription at the IL-2 promoter.  The comparable site to S494 in mouse Rel is an alanine, so S491 may be the more important residue. | PMID 16585559
- S557 phosphorylation: SNTTVFVsQSDAFEG | process: transcription, altered | PMID 17072339

Protein type: Oncoprotein; Transcription factor
UniProt: Q04864
